enviPath rule vic-Dihalogenated cyclohexane derivative > Cyclohexene derivative: [#9,#17,#35,#53]-[#6:1]([H])-1-[#6:5]-,=[#6:6]-[#6:7]-,=[#6:8]-[#6:2]([H])-1-[#9,#17,#35,#53]>>[#6:6]-,=1[#6:7]-,=[#6:8][#6:2]([H])=[#6:1]([H])[#6:5]-,=1

[#9,#17,#35,#53]-[#6:1]([H])-1-[#6:5]-,=[#6:6]-[#6:7]-,=[#6:8]-[#6:2]([H])-1-[#9,#17,#35,#53]
[#6:6]-,=1[#6:7]-,=[#6:8][#6:2]([H])=[#6:1]([H])[#6:5]-,=1